Organism: Escherichia coli (strain SMS-3-5 / SECEC)

Member: Bifunctional polymyxin resistance protein ArnA, gene arnA (EcSMS35_2409), UniProt B1LLK9, EC 2.1.2.13, 1.1.1.305
  UDP-alpha-D-glucuronate + NAD(+) = UDP-beta-L-threo-pentopyranos-4-ulose + CO2 + NADH [RHEA:24702]
  UDP-4-amino-4-deoxy-beta-L-arabinose + (6R)-10-formyltetrahydrofolate = UDP-4-deoxy-4-formamido-beta-L-arabinose + (6S)-5,6,7,8-tetrahydrofolate + H(+) [RHEA:24706]
  Evidence for the pathway: by sequence model
Member: UDP-4-amino-4-deoxy-L-arabinose--oxoglutarate aminotransferase, gene arnB (EcSMS35_2407), UniProt B1LLK7, EC 2.6.1.87
  UDP-4-amino-4-deoxy-beta-L-arabinose + 2-oxoglutarate = UDP-beta-L-threo-pentopyranos-4-ulose + L-glutamate [RHEA:24710]
  Cofactors: pyridoxal 5'-phosphate
  Evidence for the pathway: by sequence model
Member: Undecaprenyl-phosphate 4-deoxy-4-formamido-L-arabinose transferase, gene arnC (EcSMS35_2408), UniProt B1LLK8, EC 2.4.2.53
  UDP-4-deoxy-4-formamido-beta-L-arabinose + di-trans,octa-cis-undecaprenyl phosphate = 4-deoxy-4-formamido-alpha-L-arabinopyranosyl di-trans,octa-cis-undecaprenyl phosphate + UDP [RHEA:27722]
  Location: Cell inner membrane; Multi-pass membrane protein
  Function: Catalyzes the transfer of 4-deoxy-4-formamido-L-arabinose from UDP to undecaprenyl phosphate. The modified arabinose is attached to lipid A and is required for resistance to polymyxin and cationic antimicrobial peptides.
  Evidence for the pathway: by sequence model
Member: Probable 4-deoxy-4-formamido-L-arabinose-phosphoundecaprenol deformylase ArnD, gene arnD (EcSMS35_2410), UniProt B1LLL0, EC 3.5.1.n3
  4-deoxy-4-formamido-alpha-L-arabinopyranosyl di-trans,octa-cis-undecaprenyl phosphate + H2O = 4-amino-4-deoxy-alpha-L-arabinopyranosyl di-trans,octa-cis-undecaprenyl phosphate + formate [RHEA:27734]
  Function: Catalyzes the deformylation of 4-deoxy-4-formamido-L-arabinose-phosphoundecaprenol to 4-amino-4-deoxy-L-arabinose-phosphoundecaprenol. The modified arabinose is attached to lipid A and is required for resistance to polymyxin and cationic antimicrobial peptides.
  Evidence for the pathway: by sequence model
Member: Probable 4-amino-4-deoxy-L-arabinose-phosphoundecaprenol flippase subunit ArnE, gene arnE (EcSMS35_2412), UniProt B1LLL2
  Location: Cell inner membrane; Multi-pass membrane protein
  Function: Translocates 4-amino-4-deoxy-L-arabinose-phosphoundecaprenol (alpha-L-Ara4N-phosphoundecaprenol) from the cytoplasmic to the periplasmic side of the inner membrane.
  Evidence for the pathway: by sequence model
Member: Probable 4-amino-4-deoxy-L-arabinose-phosphoundecaprenol flippase subunit ArnF, gene arnF (EcSMS35_2414), UniProt B1LLL3
  Location: Cell inner membrane; Multi-pass membrane protein
  Function: Translocates 4-amino-4-deoxy-L-arabinose-phosphoundecaprenol (alpha-L-Ara4N-phosphoundecaprenol) from the cytoplasmic to the periplasmic side of the inner membrane.
  Evidence for the pathway: by sequence model
Member: 2-dehydro-3-deoxyphosphooctonate aldolase, gene kdsA (EcSMS35_1927), UniProt B1LH85, EC 2.5.1.55
  D-arabinose 5-phosphate + phosphoenolpyruvate + H2O = 3-deoxy-alpha-D-manno-2-octulosonate-8-phosphate + phosphate [RHEA:14053]
  Location: Cytoplasm
  Evidence for the pathway: by sequence model

Pathway: lipopolysaccharide biosynthesis (bacterial outer membrane biogenesis) in Escherichia coli (strain SMS-3-5 / SECEC).
